MNXR136646: trehalose-monomycolate-phosphatase

Reaction: M_trehalose_methoxy_mycolate__2_cyclopropanated_rings + phosphate = M_trehalose_methoxy_mycolate_phosphate_2_cyclopropanated_rings
Not balanced or not checked.
Compounds:
- M_trehalose_methoxy_mycolate__2_cyclopropanated_rings (MNXM12176; seedM:cpd16253)
- phosphate (MNXM9; chebi:43474), HO4P, charge -2, SMILES [H]OP(=O)([O-])[O-]
- M_trehalose_methoxy_mycolate_phosphate_2_cyclopropanated_rings (MNXM12178; seedM:cpd16272)

The same reaction in each source database:
- ModelSEED rxn11370 (trehalose-monomycolate-phosphatase; TMMP2; trehalose_monomycolate_phosphatase): M_trehalose_methoxy_mycolate_phosphate_2_cyclopropanated_rings = Phosphate + M_trehalose_methoxy_mycolate__2_cyclopropanated_rings
